SGPP2 (Homo sapiens): relations recorded in Comparative Toxicogenomics Database
Gene-to-gene relations here were derived automatically, often by joining two papers through a shared chemical. They need not mean that one gene acts on the other.

SGPP2 has its expression controlled by NOG [PMID 27188386]; TGFB1 [PMID 30165855].
SGPP2 is affected by 17beta-estradiol [PMID 30165855]; 2,2',4,4',5,5'-hexachlorobiphenyl [PMID 34627992]; 2,2',4,4'-Tetrabromodiphenyl ether [PMID 23146750]; CGP 52608 [PMID 28238834]; N-methyl-4-phenylpyridinium [PMID 24810058]; Resveratrol [PMID 23557933]; S-(1,2-dichlorovinyl)-L-cysteine [PMID 35811015]; aflatoxin B1 [PMID 27153756, 30157460]; aristolochic acid A [PMID 33212167]; benzo[a]pyrene [PMID 27901495]; bis(2-ethylhexyl) phthalate [PMID 31163220]; bisphenol F [PMID 31601247]; butan-1-ol [PMID 29432896]; cadmium dichloride [PMID 26472689]; cisplatin [PMID 27392435]; decabromodiphenyl ether [PMID 24834073]; dorsomorphin [PMID 27188386]; doxorubicin [PMID 29803840]; entinostat [PMID 27188386]; formaldehyde [PMID 23649840]; fulvestrant [PMID 31601247]; isobutanol [PMID 29432896]; lipopolysaccharide [PMID 18192897, 35811015]; malathion [PMID 37047231]; mercury dibromide [PMID 27188386].
SGPP2 is affected by methyl methanesulfonate [PMID 23649840]; niclosamide [PMID 36318118]; p-chloromercuribenzoic acid [PMID 26272509, 27188386]; panobinostat [PMID 26272509, 27188386]; pentanal [PMID 26079696]; propanal [PMID 26079696]; silicon dioxide [PMID 25895662]; sunitinib [PMID 31533062]; trichostatin A [PMID 24935251]; triclosan [PMID 30510588]; valproic acid [PMID 23179753, 24383497, 26272509, 27188386]; zoledronic acid [PMID 24714768].
SGPP2 is in a complex with RORA.